MKH2-9 (cpd23256) in ModelSEED biochemistry

formula C56H82O2, charge 0, mass 786.0; SMILES CC(C)=CCC/C(C)=C/CC/C(C)=C/CC/C(C)=C/CC/C(C)=C/CC/C(C)=C/CC/C(C)=C/CC/C(C)=C/CC/C(C)=C/Cc1c(C)c(O)c2ccccc2c1O; InChIKey KNWZIPKBOGOFFC-UVZVDVBNSA-N

Synonyms: 2-methyl-3-[(2E,6E,10E,14E,18E,22E,26E,30E)-3,7,11,15,19,23,27,31,35-nonamethylhexatriaconta-2,6,10,14,18,22,26,30,34-nonaen-1-yl]naphthalene-1,4-diol; all-trans-1,4-dihydro-vitamin K2(45); menaquinol-9

MetaCyc CPD-12126; ChEBI 84541

Formed in:
- S-Adenosyl-L-methionine + DMKH2-9 <=> S-Adenosyl-homocysteine + H+ + MKH2-9 (rxn25447, EC 2.1.1.163)
- NADPH + H+ + MK-9 <=> NADP + MKH2-9 (rxn36812, EC 1.6.5.2)
- NADH + H+ + MK-9 <=> NAD + MKH2-9 (rxn36813, EC 1.6.5.2)
- NADPH + MK-9(H2 <=> NADP + H+ + MKH2-9 (rxn36814, EC 1.6.5.2)
- NADH + MK-9(H2 <=> NAD + H+ + MKH2-9 (rxn36815, EC 1.6.5.2)
- NADH [inside] + H+ [inside] + MK-9 [outside] <=> NAD [inside] + MKH2-9 [outside] (rxn58364)
- H2O [inside] + CO [inside] + MK-9 [outside] <=> CO2 [inside] + H+ [inside] + MKH2-9 [outside] (rxn58554)
- NADH [inside] + 5 H+ [inside] + MK-9 [inside] <=> NAD [inside] + 4 H+ [outside] + MKH2-9 [inside] (rxn58675)
- L-Malate [inside] + MK-9 [outside] <=> Oxaloacetate [inside] + MKH2-9 [outside] (rxn58829)
- L-Lactate [inside] + MK-9 [outside] <=> Pyruvate [inside] + MKH2-9 [outside] (rxn58861)
- Glycerol-3-phosphate [inside] + MK-9 [outside] <=> Glycerone-phosphate [inside] + MKH2-9 [outside] (rxn58870)
- 2 H+ [outside] + 2 e- [inside] + MK-9 [inside] <=> MKH2-9 [inside] (rxn59170)
- 2 H+ [inside] + 2 e- [outside] + MK-9 [outside] <=> MKH2-9 [outside] (rxn59239)
Consumed in:
- Acceptor + MKH2-9 <=> MK-9 + Donor-H2 (rxn21444)
- O2 [inside] + 8 H+ [inside] + 2 MKH2-9 [inside] => 2 H2O [inside] + 8 H+ [outside] + 2 MK-9 [inside] (rxn58377)
- Fumarate [inside] + MKH2-9 [outside] => Succinate [inside] + MK-9 [outside] (rxn58398)
- 2 H+ [inside] + Fumarate [inside] + MKH2-9 [inside] => Succinate [inside] + 2 H+ [outside] + MK-9 [inside] (rxn58495)
- O2 [inside] + 4 H+ [inside] + 2 MKH2-9 [inside] => 2 H2O [inside] + 4 H+ [outside] + 2 MK-9 [inside] (rxn58771)
- 3 H+ [inside] + Nitrate [inside] + MKH2-9 [inside] => H2O [inside] + 2 H+ [outside] + Nitrite [inside] + MK-9 [inside] (rxn58853)